Left side:
- D-xylotriono-1,5-lactone: CHEBI:143164; formula C15H24O13, charge 0; SMILES O=C1OC[C@@H](O[C@@H]2OC[C@@H](O[C@@H]3OC[C@@H](O)[C@H](O)[C@H]3O)[C@H](O)[C@H]2O)[C@H](O)[C@H]1O
- H2O [water]: CHEBI:15377; formula H2O, charge 0; SMILES O
Right side:
- D-xylotrionate: CHEBI:143167; formula C15H25O14, charge -1; SMILES O=C([O-])[C@H](O)[C@@H](O)[C@@H](CO)O[C@@H]1OC[C@@H](O[C@@H]2OC[C@@H](O)[C@H](O)[C@H]2O)[C@H](O)[C@H]1O
- H(+) [hydron]: CHEBI:15378; formula H, charge 1; SMILES [H+]
Reaction SMILES (left to right): O=C1OC[C@@H](O[C@@H]2OC[C@@H](O[C@@H]3OC[C@@H](O)[C@H](O)[C@H]3O)[C@H](O)[C@H]2O)[C@H](O)[C@H]1O.[H]O[H]>>O=C([O-])[C@H](O)[C@@H](O)[C@@H](CO)O[C@@H]1OC[C@@H](O[C@@H]2OC[C@@H](O)[C@H](O)[C@H]2O)[C@H](O)[C@H]1O.[H+]
Status: approved, chemically balanced.

Literature: PMID:27629413

These participants make up RHEA:59648: D-xylotriono-1,5-lactone + H2O = D-xylotrionate + H(+)
Comment: This reaction can occur spontaneously
